Pathway figure: Biomarkers and targets of mitochondrial dynamics
Paper: Potential biomarkers and targets of mitochondrial dynamics. Liyang Li, et al. Clin Transl Med. 2021 Aug;11(8):e529. PMC8351522, F2
Candidate Homo sapiens genes, from OCR of the figure and alias matching: OMA1, INF2, OPA1, HUWE1, BAX, CDK1, APC, PHB2, BRSK2, PARL, PGAM5, HDAC6, PINK1, TBK1, AMBRA1

Caption: The mitochondrial control system can be regulated by multiple dimensional molecular networks. OMA1, YME1L, and PARL are inner membrane proteases to regulate mitochondrial fusion by cleaving the OPA1. HUWE1, MARCH5, and Parkin are ubiquitin‐ligase enzymes to contribute to mitophagy or directly affected the activity of MFN1/2 or DRP1. In addition, DRP1 could be regulated by INF2, and spire1C, MAPL, calcineurin, which was related to mitochondrial fission and mitophagy. PKA/AMPK signaling pathway could regulate PINK/Parkin and affect mitophagy
